L-galactonate:NADP+ oxidoreductase
KEGG reaction R07676

Equation
L-Galactonate + NADP+ <=> D-Galacturonate + NADPH + H+

Compounds
  NADPH (C00005, C21H30N7O17P3)
  NADP+ (C00006, C21H29N7O17P3)
  H+ (C00080, H)
  D-Galacturonate (C00333, C6H10O7)
  L-Galactonate (C15930, C6H12O7)

Substrate-product pairs
  NADPH / NADP+ (RC00001)
  D-Galacturonate / L-Galactonate (RC00108)

Pathways
  Pentose and glucuronate interconversions (map00040)
  Ascorbate and aldarate metabolism (map00053)
  Metabolic pathways (map01100)
  Microbial metabolism in diverse environments (map01120)
  Biosynthesis of cofactors (map01240)

Modules
  Galacturonate degradation, fungi, galacturonate => glycerol (M00630)

Enzymes
  D-galacturonate reductase (EC 1.1.1.365)
  (EC 1.1.1.-)

Orthologs
  D-galacturonate reductase (GAAA, K18106)
  D-galacturonate reductase (gar1, K19634)
  D-galacturonate reductase (GALUR, K19642)

Cross-references
  RHEA: 26348
